Chap-ADP-apo-SP-Complex (cpd36524) in ModelSEED biochemistry

Synonyms: a [chaperone-ADP]-[disordered-form scaffold protein] complex

MetaCyc Chap-ADP-apo-SP-Complex

Formed in:
- Apo-FeS-cluster-proteins + Chap-ATP-Co-chaperone-SP-2Fe2S-Complex <=> Phosphate + 2Fe-2S-proteins + FeS-Cluster-Co-Chaperones + Chap-ADP-apo-SP-Complex (rxn44060)
Consumed in:
- ATP + Chap-ADP-apo-SP-Complex <=> ADP + D-form-FeS-Cluster-Scaffold-Proteins (rxn43237, EC 3.6.4.-)